Dnajc5 (MGI:MGI:892995)
GO-CAM causal activity model. Organism: Mus musculus.

Annotated activities:
- Dnajc5 acts causally upstream of or within negative regulation of neuron apoptotic process [genetic interaction: PMID 16269331]
Other statements:
- Dnajc5 (located in synaptic vesicle (part of brain)) [direct assay: PMID 16407767]